A KEGG ortholog group

[Functional classification]
* KEGG Orthology (KO) > Brite Hierarchies > Protein families: signaling and cellular processes > Domain-containing proteins not elsewhere classified
* Domain-containing proteins not elsewhere classified > PDZ domain-containing proteins > Other PDZ domain-containing proteins

The ortholog described above: Tax1-binding protein 3
KEGG ortholog K24067
Symbol: TAX1BP3

[Genes in model organisms]
* Homo sapiens (human): TAX1BP3
* Mus musculus (house mouse): Tax1bp3
* Drosophila melanogaster (fruit fly): CG3402
* Caenorhabditis elegans (nematode): txbp-3
* Rattus norvegicus (rat): Tax1bp3
* Danio rerio (zebrafish): tax1bp3

[References]
* Rousset R et al. The C-terminus of the HTLV-1 Tax oncoprotein mediates interaction with the PDZ domain of cellular proteins. Oncogene 16:643-54 (1998) PMID:9482110
